A compound

[Properties]
* Formula: C13H13NO4
* Exact mass: 247.0845
* Mol weight: 247.25

[Reactions]
* p-Coumaroyl-CoA + S-Adenosyl-L-methionine <=> CoA + 5'-Methylthioadenosine + this compound (R10529, EC 2.3.1.229)

[Pathways]
* Quorum sensing (map02024)

[Classification]
* Lipids > FA  Fatty acyls > FA08 Fatty amides > FA0803 Fatty acyl homoserine lactones

Name of this compound: N-(4-Coumaroyl)-L-homoserine lactone
KEGG compound C20677

[Cross-references]
* PubChem: 172232397
* LIPIDMAPS: LMFA08030044
